MNXR137933: Nitrate reductase cytochrome-c type (2 protons translocated)

Reaction: 3 PMF [side 1] + nitrite [side 1] + cytochrome-C-ox [side 1] + H2O [side 1] = 3 PMF [side 2] + cytochrome-C-red [side 1] + nitrate [side 1]
Not balanced or not checked. Transport between compartments.
Compounds:
- PMF (MNXM01; mnx:PMF), H, charge 1, SMILES [H+]
- nitrite (MNXM107; chebi:16301), NO2, charge -1, SMILES O=N[O-]
- cytochrome-C-ox (MNXM11246; seedM:cpd16163)
- H2O (WATER; mnx:WATER), H2O, charge 0, SMILES [H]O[H]
- cytochrome-C-red (MNXM11247; seedM:cpd16162)
- nitrate (MNXM732398; chebi:17632), NO3, charge -1, SMILES O=[N+]([O-])[O-]

The same reaction in each source database:
- ModelSEED rxn14427 (Nitrate reductase cytochrome-c type (2 protons translocated)): 3 H+ [outside] + Nitrate [inside] + Cytochrome-C-red [inside] = H2O [inside] + Nitrite [inside] + Cytochrome-C-ox [inside]
